MNXR170091: reaction in the MetaNetX namespace

Reaction: reduced [NADPH--hemoprotein reductase] (MNXM1090405) + (11S,12R)-epoxy-(5Z,8Z,14Z)-eicosatrienoate (MNXM163015) + O2 (MNXM735438) = oxidized [NADPH--hemoprotein reductase] (MNXM1090406) + 20-hydroxy-11,12-epoxy-(5Z,8Z,14Z)-eicosatrienoate (MNXM745273) + H2O (WATER)
Not balanced or not checked.
Compounds:
- reduced [NADPH--hemoprotein reductase] (MNXM1090405; rheaG:11964)
- (11S,12R)-epoxy-(5Z,8Z,14Z)-eicosatrienoate (MNXM163015; chebi:131969), C20H31O3, charge -1, SMILES CCCCC/C=C\C[C@H]1O[C@H]1C/C=C\C/C=C\CCCC(=O)[O-]
- O2 (MNXM735438; chebi:15379), O2, charge 0, SMILES O=O
- oxidized [NADPH--hemoprotein reductase] (MNXM1090406; rheaG:11965)
- 20-hydroxy-11,12-epoxy-(5Z,8Z,14Z)-eicosatrienoate (MNXM745273; chebi:137475), C20H31O4, charge -1, SMILES O=C([O-])CCC/C=C\C/C=C\CC1OC1C/C=C\CCCCCO
- H2O (WATER; mnx:WATER), H2O, charge 0, SMILES [H]O[H]

The same reaction in each source database:
- Rhea 53576: 11,12-epoxy-(5Z,8Z,14Z)-eicosatrienoate + reduced [NADPH--hemoprotein reductase] + O2 = 20-hydroxy-11,12-epoxy-(5Z,8Z,14Z)-eicosatrienoate + oxidized [NADPH--hemoprotein reductase] + H2O + H(+)
